Organism: Homo sapiens
Source: CORUM
Cell line: HeLa cells; COS-7 cells
Purification: coimmunoprecipitation; fluorescent resonance energy transfer
Reference: PMID 12861026

Subunits (2):
- FIS1 (fission, mitochondrial 1): Mitochondrial fission 1 protein
- DNM1L (dynamin 1L): Dynamin-1-like protein

Complex: DNM1L-FIS1 complex
The mitochondrial protein hFis1 regulates mitochondrial fission in mammalian cells through an interaction with the dynamin-like protein DLP1.
Synonyms: DLP1-hFIS1 complex
Functions: mitochondrial fission; mitochondrion organization
